Signaling pathways and targeted therapy for myocardial infarction
Signaling pathways and targeted therapy for myocardial infarction. Qing Zhang, et al. Signal Transduct Target Ther. 2022;7:78. PMC8913803, F3

a NLRP3/caspase-1 signaling pathway and its correlated intervention after MI. NLRP3/caspase-1 inflammasome pathway mediated inflammation, pyroptosis, oxidative stress, fibrosis, cardiac remodeling following MI. When NLRP3 is activated by DAMPs and PAMPs, it binds to ASC adaptor molecule and aggregates with pro-caspase-1. Then the NLRP3 inflammasome converts pro-caspase-1 to caspase-1, which catalyzes the conversion of pro-IL-1β and pro-IL-18 to its mature product IL-1β and IL-18. ATP adenosine triphosphate, LPS lipopolysaccharide, PAMPs pathogen-associated molecular patterns, DAMPs Danger-associated molecular patterns, TLR4 toll-like receptor 4, NLRP3 nucleotide-binding domain, leucine-rich-repeat family, pyrin-domain-containing 3, ASC activating signal cointegrator, IL interleukin, NF-κB nuclear factor-κBn, OLT1177 Dapansutrile. b TLR4/MyD88/NF-κB signaling pathway and its correlated intervention after MI. TLR4/MyD88/NF-κB signaling pathway mediated inflammation, pyroptosis, apoptosis, fibrosis, ventricular arrhythmias and lipid metabolism after myocardial infarction. Cardiac injury generates endogenous signals that activate the TLR4/MyD88/NF-κB signaling pathway. The activation of the TLR signaling pathway originates from the cytoplasmic TIR domain that associates with a TIR domain-containing adaptor, MyD88. This signaling pathway activates NF-κB, a transcription factor, and subsequently induce the production of proinflammatory cytokines. TLR4 Toll-like receptor 4, TIRAP TIR (Toll/IL-1 receptor) domain-containing adapter protein, IRAK-4 IL-1 receptor-associated kinase-4, TRAF6 tumor necrosis factor receptor-associated factor 6, IKK IκB kinase, NF-κB Nuclear factor-κB, Lenti shRNA Lentivirus short hairpin RNA, TAK-242 resatorvid, RP-105 radioprotective 105

Text mining of the figure suggests these Homo sapiens genes: H19, NLRP3, MIR708, MIR421, TIRAP, MYD88, TRAF6
Text mining of the figure suggests these Mus musculus genes: H19, Nlrp3, Mir708, Mir421, Tirap, Myd88, Traf6
